OptFlux repository model iLB1027: FUM transport
Organism: an organism that the file does not name
1 reaction and 1 gene.
The model file names no subsystems; reactions are grouped by the subsystem or pathway that their identifiers have in BiGG, VMH, KEGG or MetaCyc, so a group may be only a fragment of its pathway.

reaction | equation | compartment | EC | gene rule | PMID
SUCFUMt_m: Succinate:fumarate antiporter | Fumarate [mitochondrion] + Succinate [cytoplasm] => Succinate [mitochondrion] + Fumarate [cytoplasm] | several | - | G_309352 | -